Prokaryotic Gene Clusters: A Rich Toolbox for Synthetic Biology
Prokaryotic Gene Clusters: A Rich Toolbox for Synthetic Biology. Michael Fischbach, et al. Biotechnol J. ;5(12):1277-1296. PMC3904232, F5

The signaling network formed by the σB gene cluster is shown []. Environmental stress is received by the stressosome, whereas energy stress is sensed by a different branch of the pathway. Quorum sensing pathways from Pseudomonas aeruginosa [] are shown with their synthetic use to build pattern-forming programs in E. coli []. All images reproduced with permission. The CRISPR image adapted from one drawn by James Atmos.
